# hxlR regulon

Organism: Bacillus subtilis subsp. subtilis str. 168
Source: Abasy Atlas

Activated targets (2):
- hxlA (BSU03460), 3-hexulose-6-phosphate synthase: weak evidence
- hxlB (BSU03450), 3-hexulose-6-phosphate isomerase: weak evidence

Regulator gene: BSU03470, positive regulator of hxlAB expression (formaldehyde sensing)
